Relations of Homo sapiens 25-hydroxycholesterol in Recon X, through Pathway Commons
The pairs below are inferred automatically from reactions and complexes. Any citations are for those, not for the pair itself.

25-hydroxycholesterol is produced from 7alpha-hydroxycholest-4-en-3-one [PMID 12679481]; cholesterol [PMID 9852097].
25-hydroxycholesterol is used to produce 7alpha,25-dihydroxycholesterol [PMID 10588945]; 7alpha-hydroxycholest-4-en-3-one [PMID 12679481].